Pathway figure: Outline of steps mediating androgen synthesis and metabolism in prostate cancer cells
Paper: Intratumoral androgen biosynthesis in prostate cancer pathogenesis and response to therapy. Changmeng Cai, et al. Endocr Relat Cancer. ;18(5):10.1530/ERC-10-0339. PMC3815562, F1
Text mining of the figure suggests these Homo sapiens genes: STAR, SRD5A1, AKR1C2, HSD3B1, CYP17A1, AKR1C1, AKR1C3, HSD17B6, CYP19A1, UGT2B17

Caption: Outline of steps mediating androgen synthesis and metabolism in prostate cancer cells. Pathways that may contribute to androgen synthesis in prostate are outlined. Bold arrows and brackets outline what appears to be the major pathway for generation of testosterone and DHT in PCa cells after ADT when adrenal synthesis of weak androgens is intact and there are high levels of circulating DHEA-S. PCa cells can also synthesize at least trace amounts of testosterone directly from cholesterol through the sequential actions of CYP11A1, CYP17A1, HSD3B1 or 2, and AKR1C3 through the pathway that is normally active only in the adrenal glands and testes (also shown in brackets). It should be noted that testes uses 17β-hydroxysteroid dehydrogenase type 3 rather than AKR1C3 to generate testosterone (not shown). A possible alternative ‘backdoor’ pathway is also shown that may bypass testosterone and generate DHT from androsterone. In some cases more than one enzyme can carry out a particular step (HSD3B1 or HSD3B2; AKR1C2 or AKR1C3; and SRD5A1 or SRD5A2). Inhibitors of enzymes in the pathways are also indicated.
